Pathway: pentose phosphate pathway
Organism: Leptospira biflexa serovar Patoc (strain Patoc 1 / ATCC 23582 / Paris)

Class: Carbohydrate degradation

Sub-pathway: D-glyceraldehyde 3-phosphate and beta-D-fructose 6-phosphate from D-ribose 5-phosphate and D-xylulose 5-phosphate (non-oxidative stage)
Step 2 of 3: Transaldolase, gene tal (LEPBI_I1466), UniProt B0SQ07, EC 2.2.1.2
  D-sedoheptulose 7-phosphate + D-glyceraldehyde 3-phosphate = D-erythrose 4-phosphate + beta-D-fructose 6-phosphate [RHEA:17053]
  Location: Cytoplasm
  Function: Transaldolase involved in the non-oxidative phase in the pentose phosphate pathway. Catalyzes the reversible conversion of sedoheptulose-7-phosphate and D-glyceraldehyde 3-phosphate into erythrose-4-phosphate and beta-D-fructose 6-phosphate. Transaldolase is important for the balance of metabolites in the pentose-phosphate pathway.
  Evidence for the pathway: by sequence model
